Relations between molecules in a Homo sapiens pathway from KEGG.
These relations were computed from reaction records, so a cited paper may support only one of the underlying steps.

- DLAT catalyses a step that precedes the step catalysed by DLD [PMID 2198287, 2365818, 3718468, 9621512]; DLST, OGDH, OGDHL, PDHB, SUCLA2, SUCLG1, SUCLG2.
- DLD catalyses a step that precedes the step catalysed by DLAT, DLST, IDH1, IDH2, IDH3A, IDH3B, IDH3G, OGDH, OGDHL, PDHB; SUCLA2 [PMID 1542694, 8076640, 9765290, 9765291, 10727444, 11477096 and 7 more]; SUCLG1 [PMID 1542694, 8076640, 9765290, 9765291, 10727444, 11477096 and 8 more]; SUCLG2 [PMID 1542694, 8076640, 9765290, 9765291, 10727444, 11477096 and 7 more].
- DLST catalyses a step that precedes the step catalysed by DLAT, DLD, IDH1, IDH2, IDH3A, IDH3B, IDH3G, OGDH, OGDHL, PDHB; SUCLA2 [PMID 1542694, 8076640, 9765290, 9765291, 10727444, 11477096 and 7 more]; SUCLG1 [PMID 1542694, 8076640, 9765290, 9765291, 10727444, 11477096 and 8 more]; SUCLG2 [PMID 1542694, 8076640, 9765290, 9765291, 10727444, 11477096 and 7 more].
- IDH1 catalyses a step that precedes the step catalysed by DLD, DLST, OGDH [PMID 1542694, 9866202, 16489927]; IDH2 [PMID 8187868, 9866202, 10521434, 12234803, 16489927]; IDH3A, IDH3B, IDH3G, OGDHL.
- IDH2 catalyses a step that precedes the step catalysed by DLD, DLST, OGDH [PMID 1542694, 8187868, 9866202, 11278619, 12207025, 12234803 and 9 more]; IDH1 [PMID 8187868, 9866202, 12234803, 16489927]; OGDHL.
- Each of IDH3A, IDH3B, IDH3G catalyses a step that precedes the step catalysed by DLD, DLST, OGDH [PMID 1542694, 4336621, 10601238, 11477096, 14555658, 16737955 and 8 more]; IDH1 [PMID 9866202, 10601238, 14555658, 16489927]; OGDHL.
- MDH1 catalyses a step that precedes the step catalysed by PCK2 [PMID 6625603]; PC.
- OGDH catalyses a step that precedes the step catalysed by DLAT, DLD, DLST, IDH1, IDH2, IDH3A, IDH3B, IDH3G; PDHB [PMID 3298976, 4074362, 7317032]; SUCLA2 [PMID 1542694, 8076640, 9765290, 9765291, 10727444, 11477096 and 7 more]; SUCLG1 [PMID 1542694, 8076640, 9765290, 9765291, 10727444, 11477096 and 8 more]; SUCLG2 [PMID 1542694, 8076640, 9765290, 9765291, 10727444, 11477096 and 7 more].
- OGDHL catalyses a step that precedes the step catalysed by DLAT, DLD, DLST, IDH1, IDH2, IDH3A, IDH3B, IDH3G, SUCLA2, SUCLG1, SUCLG2; PDHB [PMID 3298976, 4074362, 7317032].
- PC catalyses a step that precedes the step catalysed by MDH1, PDHB; PCK2 [PMID 4826475, 6548474, 8645161, 9585002, 9657976, 10229653 and 5 more].
- PCK2 catalyses a step that precedes the step catalysed by MDH1, SUCLA2, SUCLG1, SUCLG2.
- PDHB catalyses a step that precedes the step catalysed by DLAT, DLD, DLST, PC, SUCLA2, SUCLG1, SUCLG2; OGDH, OGDHL [PMID 3298976, 4074362, 7317032].
- SDHA catalyses a step that precedes the step catalysed by SUCLA2, SUCLG1, SUCLG2 [PMID 6945861, 9765291].
- Each of SUCLA2, SUCLG2 catalyses a step that precedes the step catalysed by DLAT [PMID 3174635, 9045657, 9765290, 9765291, 10727444, 13181903 and 4 more]; DLD [PMID 1429740, 1542694, 2188967, 2914958, 3174635, 7918575 and 22 more]; DLST [PMID 1542694, 2188967, 8076640, 9727038, 9765290, 9765291 and 12 more]; OGDHL, PCK2; OGDH [PMID 1542694, 8076640, 9765290, 9765291, 10727444, 11477096 and 8 more]; PDHB [PMID 3174635, 9045657, 9765290, 9765291, 10727444, 12372595 and 7 more]; SDHA [PMID 6945861, 8682198, 9765290, 9765291, 10727444, 13181903 and 16 more].
- SUCLG1 catalyses a step that precedes the step catalysed by DLAT [PMID 3174635, 9045657, 9765290, 9765291, 10727444, 13181903 and 5 more]; DLD [PMID 1429740, 1542694, 2188967, 2914958, 3174635, 7918575 and 23 more]; DLST [PMID 1542694, 2188967, 8076640, 9727038, 9765290, 9765291 and 13 more]; OGDHL, PCK2; OGDH [PMID 1542694, 8076640, 9765290, 9765291, 10727444, 11477096 and 9 more]; PDHB [PMID 3174635, 9045657, 9765290, 9765291, 10727444, 12372595 and 8 more]; SDHA [PMID 6945861, 8682198, 9765290, 9765291, 10727444, 13181903 and 17 more].
- Each of 3-carboxy-1-hydroxypropylthiamine diphosphate, [Dihydrolipoyllysine-residue succinyltransferase] S-succinyldihydrolipoyllysine is consumed under control of DLD, DLST, OGDH, OGDHL.
- coenzyme A is consumed under control of DLAT, DLD, DLST, OGDH, OGDHL, SUCLA2, SUCLG1, SUCLG2.
- Each of acetyl-CoA, [Dihydrolipoyllysine-residue acetyltransferase] S-acetyldihydrolipoyllysine is consumed under control of DLAT.
- succinyl-CoA is consumed under control of DLD, DLST, OGDH, OGDHL, SUCLA2, SUCLG1, SUCLG2.
- succinic acid is consumed under control of SDHA, SUCLA2, SUCLG1, SUCLG2.
- ITP is consumed under control of PCK2, SUCLA2, SUCLG1, SUCLG2.
- Each of 1,4-benzoquinone, hydroquinone, fumaric acid is consumed under control of SDHA.
- hydrogencarbonate is consumed under control of PC [PMID 4826475, 6548474, 9585002, 9597748, 10229653, 12437512 and 4 more].
- IDP is consumed under control of SUCLA2, SUCLG1, SUCLG2.
- oxaloacetic acid is consumed under control of MDH1, PCK2.
- (S)-malic acid is consumed under control of MDH1.
- isocitric acid is consumed under control of IDH1, IDH2, IDH3A, IDH3B, IDH3G.
- 2-oxoglutaric acid is consumed under control of DLD, DLST, IDH1, IDH2, IDH3A, IDH3B, IDH3G, OGDH, OGDHL.
- pyruvic acid is consumed under control of PC, PDHB.
- oxalosuccinic acid is consumed under control of IDH1.
- Each of Enzyme N6-(lipoyl)lysine, thiamine(1+) diphosphate is consumed under control of DLD, DLST, OGDH, OGDHL, PDHB.
- Enzyme N6-(dihydrolipoyl)lysine is consumed under control of DLAT, DLD, DLST, OGDH, OGDHL.
- 2-(1-hydroxyethyl)thiamine diphosphate is consumed under control of PDHB.
- 3-carboxy-1-hydroxypropylthiamine diphosphate is used to produce [Dihydrolipoyllysine-residue succinyltransferase] S-succinyldihydrolipoyllysine, thiamine(1+) diphosphate.
- coenzyme A is used to produce Enzyme N6-(dihydrolipoyl)lysine, IDP, acetyl-CoA, succinyl-CoA.
- acetyl-CoA is used to produce [Dihydrolipoyllysine-residue acetyltransferase] S-acetyldihydrolipoyllysine, coenzyme A.
- succinyl-CoA is used to produce ATP, ITP, [Dihydrolipoyllysine-residue succinyltransferase] S-succinyldihydrolipoyllysine, coenzyme A, succinic acid.
- succinic acid is used to produce IDP, fumaric acid, hydroquinone, succinyl-CoA.
- ITP is used to produce IDP, phosphoenolpyruvic acid, succinyl-CoA.
- 1,4-benzoquinone is used to produce fumaric acid, hydroquinone.
- Each of hydrogencarbonate, (S)-malic acid is used to produce oxaloacetic acid.
- Each of hydroquinone, fumaric acid is used to produce 1,4-benzoquinone, succinic acid.
- IDP is used to produce ITP, coenzyme A, succinic acid.
- oxaloacetic acid is used to produce (S)-malic acid, IDP, phosphoenolpyruvic acid.
- isocitric acid is used to produce 2-oxoglutaric acid, oxalosuccinic acid.
- 2-oxoglutaric acid is used to produce 3-carboxy-1-hydroxypropylthiamine diphosphate, isocitric acid.
- pyruvic acid is used to produce 2-(1-hydroxyethyl)thiamine diphosphate, oxaloacetic acid.
- oxalosuccinic acid is used to produce isocitric acid.
- Enzyme N6-(lipoyl)lysine is used to produce Enzyme N6-(dihydrolipoyl)lysine, [Dihydrolipoyllysine-residue acetyltransferase] S-acetyldihydrolipoyllysine, [Dihydrolipoyllysine-residue succinyltransferase] S-succinyldihydrolipoyllysine, thiamine(1+) diphosphate.
- Enzyme N6-(dihydrolipoyl)lysine is used to produce Enzyme N6-(lipoyl)lysine, [Dihydrolipoyllysine-residue acetyltransferase] S-acetyldihydrolipoyllysine, [Dihydrolipoyllysine-residue succinyltransferase] S-succinyldihydrolipoyllysine, coenzyme A.
- [Dihydrolipoyllysine-residue succinyltransferase] S-succinyldihydrolipoyllysine is used to produce Enzyme N6-(dihydrolipoyl)lysine, succinyl-CoA.
- [Dihydrolipoyllysine-residue acetyltransferase] S-acetyldihydrolipoyllysine is used to produce Enzyme N6-(dihydrolipoyl)lysine, acetyl-CoA.
- thiamine(1+) diphosphate is used to produce 2-(1-hydroxyethyl)thiamine diphosphate, 3-carboxy-1-hydroxypropylthiamine diphosphate.
- 2-(1-hydroxyethyl)thiamine diphosphate is used to produce [Dihydrolipoyllysine-residue acetyltransferase] S-acetyldihydrolipoyllysine, thiamine(1+) diphosphate.
- DLAT controls production of Enzyme N6-(dihydrolipoyl)lysine, [Dihydrolipoyllysine-residue acetyltransferase] S-acetyldihydrolipoyllysine, acetyl-CoA, coenzyme A.
- Each of DLD, DLST, OGDH, OGDHL controls production of 3-carboxy-1-hydroxypropylthiamine diphosphate, Enzyme N6-(dihydrolipoyl)lysine, Enzyme N6-(lipoyl)lysine, [Dihydrolipoyllysine-residue succinyltransferase] S-succinyldihydrolipoyllysine, coenzyme A, succinyl-CoA, thiamine(1+) diphosphate.
- IDH1 controls production of 2-oxoglutaric acid, isocitric acid, oxalosuccinic acid.
- Each of IDH2, IDH3A, IDH3B, IDH3G controls production of 2-oxoglutaric acid, isocitric acid.
- MDH1 controls production of (S)-malic acid, oxaloacetic acid.
- PC controls production of oxaloacetic acid.
- PCK2 controls production of IDP, phosphoenolpyruvic acid.
- PDHB controls production of 2-(1-hydroxyethyl)thiamine diphosphate, [Dihydrolipoyllysine-residue acetyltransferase] S-acetyldihydrolipoyllysine, thiamine(1+) diphosphate.
- SDHA controls production of 1,4-benzoquinone, fumaric acid, hydroquinone, succinic acid.
- Each of SUCLA2, SUCLG1, SUCLG2 controls production of IDP, ITP, coenzyme A, succinic acid, succinyl-CoA.
- 3-carboxy-1-hydroxypropylthiamine diphosphate reacts with Enzyme N6-(lipoyl)lysine.
- coenzyme A reacts with ITP, [Dihydrolipoyllysine-residue acetyltransferase] S-acetyldihydrolipoyllysine, [Dihydrolipoyllysine-residue succinyltransferase] S-succinyldihydrolipoyllysine, succinic acid.
- acetyl-CoA reacts with Enzyme N6-(dihydrolipoyl)lysine.
- succinyl-CoA reacts with ADP, Enzyme N6-(dihydrolipoyl)lysine, IDP, phosphoric acid.
- succinic acid reacts with 1,4-benzoquinone, ITP.
- ITP reacts with oxaloacetic acid.
- carbon dioxide reacts with 2-oxoglutaric acid.
- hydrogencarbonate reacts with pyruvic acid.
- hydroquinone reacts with fumaric acid.
- IDP reacts with phosphoric acid.
- Each of 2-oxoglutaric acid, pyruvic acid reacts with thiamine(1+) diphosphate.
- Enzyme N6-(lipoyl)lysine reacts with 2-(1-hydroxyethyl)thiamine diphosphate.

Genes (18): DLAT, DLD, DLST, IDH1, IDH2, IDH3A, IDH3B, IDH3G, MDH1, OGDH, OGDHL, PC, PCK2, PDHB, SDHA, SUCLA2, SUCLG1, SUCLG2
Small molecules (28): (S)-malic acid; 1,4-benzoquinone; 2-(1-hydroxyethyl)thiamine diphosphate; 2-oxoglutaric acid; 3-carboxy-1-hydroxypropylthiamine diphosphate; ADP; ATP; Enzyme N6-(dihydrolipoyl)lysine; Enzyme N6-(lipoyl)lysine; IDP; ITP; [Dihydrolipoyllysine-residue acetyltransferase] S-acetyldihydrolipoyllysine; [Dihydrolipoyllysine-residue succinyltransferase] S-succinyldihydrolipoyllysine; acetyl-CoA; carbon dioxide; coenzyme A; fumaric acid; hydrogencarbonate; hydroquinone; isocitric acid; oxaloacetic acid; oxalosuccinic acid; phosphoenolpyruvic acid; phosphoric acid; pyruvic acid; succinic acid; succinyl-CoA; thiamine(1+) diphosphate

Pathway: Citrate cycle (TCA cycle)
Linked maps: Alanine, aspartate and glutamate metabolism; Arginine and proline metabolism; Ascorbate and aldarate metabolism; D-Glutamine and D-glutamate metabolism; Fatty acid biosynthesis; Fatty acid degradation; Fatty acid elongation; Glycolysis / Gluconeogenesis; Glyoxylate and dicarboxylate metabolism; Tyrosine metabolism; Valine, leucine and isoleucine degradation